# EGLN2
Type: protein
Organism: Homo sapiens
Identifier: Q96KS0
Protein name: Prolyl hydroxylase EGLN2

Targets:
- EGLN2 up-regulates the activity of ADSL by hydroxylation at Pro24. PMID 31729379
- EGLN2 down-regulates the activity of FOXO3 by hydroxylation. PMID 24990963
- EGLN2 destabilizes HIF1A by hydroxylation. PMID 24990963